Category: type 2
Organism: Homo sapiens
Source: ICELLNET, subfamily

Members (38):
- CD93, IFNA10, IFNA13, IFNA14, IFNA16, IFNA17, IFNA2, IFNA21, IFNA4, IFNA5, IFNA6, IFNA7, IFNA8, IFNAR1, IFNAR2, IFNB1, IFNE, IFNG, IFNGR1, IFNGR2, IFNK, IFNL1, IFNL2, IFNL3, IFNLR1, IFNW1, IL10, IL10RA, IL10RB, IL19, IL20, IL20RA, IL20RB, IL22, IL22RA1, IL22RA2, IL24, IL26